Caption: (a) Organization of the rub biosynthetic gene cluster, with functional assignment of genes including PKS (black), oxygenases (orange), deoxysugar synthases (pink), regulation (green), unknown (cyan) and genes outside the cluster (white). (b) Proposed biosynthetic pathway for PKS and post-PKS modifications, with dashed arrows indicating the pathway generating the shunt metabolites R1128A (5), 6 and 7. (c) Proposed biosynthetic pathway for the deoxysugar dTDP-2-keto-D-fucose.
Paper: Non-enzymatic pyridine ring formation in the biosynthesis of the rubrolone tropolone alkaloids. Yijun Yan, et al. Nat Commun. 2016;7:13083. PMC5059770, F3
Pathway figure: Non-enzymatic pyridine ring formation in the biosynthesis of the rubrolone tropolone alkaloids
